Receptor: GABRD
Organism: Homo sapiens
Protein name: Gamma-aminobutyric acid receptor subunit delta

Ligands in cell-cell communication lists:
1. gamma-Aminobutyric acid: listed by MetaLinksDB; metabolite activation; score 952